Curated chemical-gene interactions, Comparative Toxicogenomics Database (part 2 of 2)
Organism: Rattus norvegicus

- [Dibutyl Phthalate co-treated with Diethylhexyl Phthalate co-treated with vinclozolin co-treated with prochloraz co-treated with procymidone co-treated with Linuron co-treated with the compound co-treated with Dichlorodiphenyl Dichloroethylene] results in increased expression of FMR1 mRNA (PMID 25607892)
- [Dibutyl Phthalate co-treated with Diethylhexyl Phthalate co-treated with vinclozolin co-treated with prochloraz co-treated with procymidone co-treated with Linuron co-treated with the compound co-treated with Dichlorodiphenyl Dichloroethylene] results in increased expression of FYN mRNA (PMID 25607892)
- [Dibutyl Phthalate co-treated with Diethylhexyl Phthalate co-treated with vinclozolin co-treated with prochloraz co-treated with procymidone co-treated with Linuron co-treated with the compound co-treated with Dichlorodiphenyl Dichloroethylene] results in decreased expression of GABRA4 mRNA (PMID 25607892)
- [Dibutyl Phthalate co-treated with Diethylhexyl Phthalate co-treated with vinclozolin co-treated with prochloraz co-treated with procymidone co-treated with Linuron co-treated with the compound co-treated with Dichlorodiphenyl Dichloroethylene] results in decreased expression of GABRB1 mRNA (PMID 25607892)
- [Dibutyl Phthalate co-treated with Diethylhexyl Phthalate co-treated with vinclozolin co-treated with prochloraz co-treated with procymidone co-treated with Linuron co-treated with the compound co-treated with Dichlorodiphenyl Dichloroethylene] results in decreased expression of GDNF mRNA (PMID 25607892)
- [Dibutyl Phthalate co-treated with Diethylhexyl Phthalate co-treated with vinclozolin co-treated with prochloraz co-treated with procymidone co-treated with Linuron co-treated with the compound co-treated with Dichlorodiphenyl Dichloroethylene] results in decreased expression of GLS mRNA (PMID 25607892)
- [cyproconazole co-treated with the compound] results in increased expression of GPX2 mRNA (PMID 29038839)
- [Dibutyl Phthalate co-treated with Diethylhexyl Phthalate co-treated with vinclozolin co-treated with prochloraz co-treated with procymidone co-treated with Linuron co-treated with the compound co-treated with Dichlorodiphenyl Dichloroethylene] results in decreased expression of GRIA2 mRNA (PMID 25607892)
- [Dibutyl Phthalate co-treated with Diethylhexyl Phthalate co-treated with vinclozolin co-treated with prochloraz co-treated with procymidone co-treated with Linuron co-treated with the compound co-treated with Dichlorodiphenyl Dichloroethylene] results in decreased expression of GRIA4 mRNA (PMID 25607892)
- [Dibutyl Phthalate co-treated with Diethylhexyl Phthalate co-treated with vinclozolin co-treated with prochloraz co-treated with procymidone co-treated with Linuron co-treated with the compound co-treated with Dichlorodiphenyl Dichloroethylene] results in increased expression of GRIK1 mRNA (PMID 25607892)
- [Dibutyl Phthalate co-treated with Diethylhexyl Phthalate co-treated with vinclozolin co-treated with prochloraz co-treated with procymidone co-treated with Linuron co-treated with the compound co-treated with Dichlorodiphenyl Dichloroethylene] results in decreased expression of GRIK2 mRNA (PMID 25607892)
- [Dibutyl Phthalate co-treated with Diethylhexyl Phthalate co-treated with vinclozolin co-treated with prochloraz co-treated with procymidone co-treated with Linuron co-treated with the compound co-treated with Dichlorodiphenyl Dichloroethylene] results in increased expression of GRIN1 mRNA (PMID 25607892)
- [Dibutyl Phthalate co-treated with Diethylhexyl Phthalate co-treated with vinclozolin co-treated with prochloraz co-treated with procymidone co-treated with Linuron co-treated with the compound co-treated with Dichlorodiphenyl Dichloroethylene] results in increased expression of GRIN2B mRNA (PMID 25607892)
- [Dibutyl Phthalate co-treated with Diethylhexyl Phthalate co-treated with vinclozolin co-treated with prochloraz co-treated with procymidone co-treated with Linuron co-treated with the compound co-treated with Dichlorodiphenyl Dichloroethylene] results in decreased expression of GRIP1 mRNA (PMID 25607892)
- [cyproconazole co-treated with the compound co-treated with prochloraz] results in increased expression of GSTA5 mRNA (PMID 29038839)
- [cyproconazole co-treated with the compound] results in increased expression of GSTA5 mRNA (PMID 29038839)
- [cyproconazole co-treated with the compound] results in increased expression of HADHA mRNA (PMID 29038839)
- [cyproconazole co-treated with the compound] results in increased expression of HERPUD1 mRNA (PMID 29038839)
- [Dibutyl Phthalate co-treated with Diethylhexyl Phthalate co-treated with vinclozolin co-treated with prochloraz co-treated with procymidone co-treated with Linuron co-treated with the compound co-treated with Dichlorodiphenyl Dichloroethylene] results in increased expression of HES6 mRNA (PMID 25607892)
- [cyproconazole co-treated with the compound co-treated with prochloraz] results in increased expression of HSPB8 mRNA (PMID 29038839)
- [cyproconazole co-treated with the compound] results in increased expression of HSPB8 mRNA (PMID 29038839)
- [Dibutyl Phthalate co-treated with Diethylhexyl Phthalate co-treated with vinclozolin co-treated with prochloraz co-treated with procymidone co-treated with Linuron co-treated with the compound co-treated with Dichlorodiphenyl Dichloroethylene] results in increased expression of IGF2R mRNA (PMID 25607892)
- [Dibutyl Phthalate co-treated with Diethylhexyl Phthalate co-treated with vinclozolin co-treated with prochloraz co-treated with procymidone co-treated with Linuron co-treated with the compound co-treated with Dichlorodiphenyl Dichloroethylene] results in decreased expression of IL1RAPL1 mRNA (PMID 25607892)
- [cyproconazole co-treated with the compound] results in increased expression of ITGAX mRNA (PMID 29038839)
- [Dibutyl Phthalate co-treated with Diethylhexyl Phthalate co-treated with vinclozolin co-treated with prochloraz co-treated with procymidone co-treated with Linuron co-treated with the compound co-treated with Dichlorodiphenyl Dichloroethylene] results in decreased expression of LRRC7 mRNA (PMID 25607892)
- [cyproconazole co-treated with the compound] results in increased expression of LSS mRNA (PMID 29038839)
- [Dibutyl Phthalate co-treated with Diethylhexyl Phthalate co-treated with vinclozolin co-treated with prochloraz co-treated with procymidone co-treated with Linuron co-treated with the compound co-treated with Dichlorodiphenyl Dichloroethylene] results in increased expression of MAGI2 mRNA (PMID 25607892)
- [cyproconazole co-treated with the compound co-treated with prochloraz] results in increased expression of MANBA mRNA (PMID 29038839)
- [cyproconazole co-treated with the compound] results in increased expression of MANBA mRNA (PMID 29038839)
- [Dibutyl Phthalate co-treated with Diethylhexyl Phthalate co-treated with vinclozolin co-treated with prochloraz co-treated with procymidone co-treated with Linuron co-treated with the compound co-treated with Dichlorodiphenyl Dichloroethylene] results in increased expression of MDGA2 mRNA (PMID 25607892)
- [cyproconazole co-treated with the compound co-treated with prochloraz] results in increased expression of MDM2 mRNA (PMID 29038839)
- [cyproconazole co-treated with the compound] results in increased expression of MDM2 mRNA (PMID 29038839)
- [cyproconazole co-treated with the compound co-treated with prochloraz] results in increased expression of MLX mRNA (PMID 29038839)
- [cyproconazole co-treated with the compound co-treated with prochloraz] results in increased expression of MRPS18B mRNA (PMID 29038839)
- [cyproconazole co-treated with the compound co-treated with prochloraz] results in increased expression of MSMO1 mRNA (PMID 29038839)
- [cyproconazole co-treated with the compound] results in increased expression of MSMO1 mRNA (PMID 29038839)
- [Dibutyl Phthalate co-treated with Diethylhexyl Phthalate co-treated with vinclozolin co-treated with prochloraz co-treated with procymidone co-treated with Linuron co-treated with the compound co-treated with Dichlorodiphenyl Dichloroethylene] results in decreased expression of NF1 mRNA (PMID 25607892)
- [Dibutyl Phthalate co-treated with Diethylhexyl Phthalate co-treated with vinclozolin co-treated with prochloraz co-treated with procymidone co-treated with Linuron co-treated with the compound co-treated with Dichlorodiphenyl Dichloroethylene] results in decreased expression of NLGN1 mRNA (PMID 25607892)
- [Dibutyl Phthalate co-treated with Diethylhexyl Phthalate co-treated with vinclozolin co-treated with prochloraz co-treated with procymidone co-treated with Linuron co-treated with the compound co-treated with Dichlorodiphenyl Dichloroethylene] affects the expression of NOTCH2 mRNA (PMID 25607892)
- [Dibutyl Phthalate co-treated with Diethylhexyl Phthalate co-treated with vinclozolin co-treated with prochloraz co-treated with procymidone co-treated with Linuron co-treated with the compound co-treated with Dichlorodiphenyl Dichloroethylene] results in increased expression of NOTCH3 mRNA (PMID 25607892)
- [Dibutyl Phthalate co-treated with Diethylhexyl Phthalate co-treated with vinclozolin co-treated with prochloraz co-treated with procymidone co-treated with Linuron co-treated with the compound co-treated with Dichlorodiphenyl Dichloroethylene] results in decreased expression of NOTCH4 mRNA (PMID 25607892)
- [cyproconazole co-treated with the compound co-treated with prochloraz] results in increased expression of NPLOC4 mRNA (PMID 29038839)
- [cyproconazole co-treated with the compound] results in increased expression of NPLOC4 mRNA (PMID 29038839)
- [cyproconazole co-treated with the compound co-treated with prochloraz] results in increased expression of NQO1 mRNA (PMID 29038839)
- [cyproconazole co-treated with the compound] results in increased expression of NQO1 mRNA (PMID 29038839)
- [Dibutyl Phthalate co-treated with Diethylhexyl Phthalate co-treated with vinclozolin co-treated with prochloraz co-treated with procymidone co-treated with Linuron co-treated with the compound co-treated with Dichlorodiphenyl Dichloroethylene] results in increased expression of NRCAM mRNA (PMID 25607892)
- [Dibutyl Phthalate co-treated with Diethylhexyl Phthalate co-treated with vinclozolin co-treated with prochloraz co-treated with procymidone co-treated with Linuron co-treated with the compound co-treated with Dichlorodiphenyl Dichloroethylene] results in decreased expression of NRG1 mRNA (PMID 25607892)
- [Dibutyl Phthalate co-treated with Diethylhexyl Phthalate co-treated with vinclozolin co-treated with prochloraz co-treated with procymidone co-treated with Linuron co-treated with the compound co-treated with Dichlorodiphenyl Dichloroethylene] results in increased expression of NRG1 mRNA (PMID 25607892)
- [Dibutyl Phthalate co-treated with Diethylhexyl Phthalate co-treated with vinclozolin co-treated with prochloraz co-treated with procymidone co-treated with Linuron co-treated with the compound co-treated with Dichlorodiphenyl Dichloroethylene] results in increased expression of NRXN1 mRNA (PMID 25607892)
- [Dibutyl Phthalate co-treated with Diethylhexyl Phthalate co-treated with vinclozolin co-treated with prochloraz co-treated with procymidone co-treated with Linuron co-treated with the compound co-treated with Dichlorodiphenyl Dichloroethylene] results in decreased expression of NRXN2 mRNA (PMID 25607892)
- [Dibutyl Phthalate co-treated with Diethylhexyl Phthalate co-treated with vinclozolin co-treated with prochloraz co-treated with procymidone co-treated with Linuron co-treated with the compound co-treated with Dichlorodiphenyl Dichloroethylene] results in decreased expression of NTRK2 mRNA (PMID 25607892)
- [Dibutyl Phthalate co-treated with Diethylhexyl Phthalate co-treated with vinclozolin co-treated with prochloraz co-treated with procymidone co-treated with Linuron co-treated with the compound co-treated with Dichlorodiphenyl Dichloroethylene] results in decreased expression of PGR mRNA (PMID 25607892)
- [cyproconazole co-treated with the compound co-treated with prochloraz] results in increased expression of POR mRNA (PMID 29038839)
- [cyproconazole co-treated with the compound] results in increased expression of POR mRNA (PMID 29038839)
- [cyproconazole co-treated with the compound co-treated with prochloraz] results in increased expression of PPARGC1A mRNA (PMID 29038839)
- [cyproconazole co-treated with the compound] results in increased expression of PPARGC1A mRNA (PMID 29038839)
- [Dibutyl Phthalate co-treated with Diethylhexyl Phthalate co-treated with vinclozolin co-treated with prochloraz co-treated with procymidone co-treated with Linuron co-treated with the compound co-treated with Dichlorodiphenyl Dichloroethylene] results in decreased expression of PRKN mRNA (PMID 25607892)
- [Dibutyl Phthalate co-treated with Diethylhexyl Phthalate co-treated with vinclozolin co-treated with prochloraz co-treated with procymidone co-treated with Linuron co-treated with the compound co-treated with Dichlorodiphenyl Dichloroethylene] results in increased expression of RELN mRNA (PMID 25607892)
- [Dibutyl Phthalate co-treated with Diethylhexyl Phthalate co-treated with vinclozolin co-treated with prochloraz co-treated with procymidone co-treated with Linuron co-treated with the compound co-treated with Dichlorodiphenyl Dichloroethylene] results in decreased expression of ROBO1 mRNA (PMID 25607892)
- [Dibutyl Phthalate co-treated with Diethylhexyl Phthalate co-treated with vinclozolin co-treated with prochloraz co-treated with procymidone co-treated with Linuron co-treated with the compound co-treated with Dichlorodiphenyl Dichloroethylene] results in decreased expression of RXRA mRNA (PMID 25607892)
- [Dibutyl Phthalate co-treated with Diethylhexyl Phthalate co-treated with vinclozolin co-treated with prochloraz co-treated with procymidone co-treated with Linuron co-treated with the compound co-treated with Dichlorodiphenyl Dichloroethylene] results in decreased expression of SHANK2 mRNA (PMID 25607892)
- [Dibutyl Phthalate co-treated with Diethylhexyl Phthalate co-treated with vinclozolin co-treated with prochloraz co-treated with procymidone co-treated with Linuron co-treated with the compound co-treated with Dichlorodiphenyl Dichloroethylene] results in decreased expression of SLC1A2 mRNA (PMID 25607892)
- [Dibutyl Phthalate co-treated with Diethylhexyl Phthalate co-treated with vinclozolin co-treated with prochloraz co-treated with procymidone co-treated with Linuron co-treated with the compound co-treated with Dichlorodiphenyl Dichloroethylene] results in decreased expression of SLC1A6 mRNA (PMID 25607892)
- [Dibutyl Phthalate co-treated with Diethylhexyl Phthalate co-treated with vinclozolin co-treated with prochloraz co-treated with procymidone co-treated with Linuron co-treated with the compound co-treated with Dichlorodiphenyl Dichloroethylene] results in decreased expression of SLIT1 mRNA (PMID 25607892)
- [Dibutyl Phthalate co-treated with Diethylhexyl Phthalate co-treated with vinclozolin co-treated with prochloraz co-treated with procymidone co-treated with Linuron co-treated with the compound co-treated with Dichlorodiphenyl Dichloroethylene] results in decreased expression of SPTBN2 mRNA (PMID 25607892)
- [cyproconazole co-treated with the compound co-treated with prochloraz] results in increased expression of STAR mRNA (PMID 28454766)
- [Dibutyl Phthalate co-treated with Diethylhexyl Phthalate co-treated with vinclozolin co-treated with prochloraz co-treated with procymidone co-treated with Linuron co-treated with the compound co-treated with Dichlorodiphenyl Dichloroethylene] results in increased expression of STMN2 mRNA (PMID 25607892)
- [Dibutyl Phthalate co-treated with Diethylhexyl Phthalate co-treated with vinclozolin co-treated with prochloraz co-treated with procymidone co-treated with Linuron co-treated with the compound co-treated with Dichlorodiphenyl Dichloroethylene] results in decreased expression of STS mRNA (PMID 25607892)
- [Dibutyl Phthalate co-treated with Diethylhexyl Phthalate co-treated with vinclozolin co-treated with prochloraz co-treated with procymidone co-treated with Linuron co-treated with the compound co-treated with Dichlorodiphenyl Dichloroethylene] results in increased expression of STXBP1 mRNA (PMID 25607892)
- [Dibutyl Phthalate co-treated with Diethylhexyl Phthalate co-treated with vinclozolin co-treated with prochloraz co-treated with procymidone co-treated with Linuron co-treated with the compound co-treated with Dichlorodiphenyl Dichloroethylene] results in increased expression of SYNGAP1 mRNA (PMID 25607892)
- [Dibutyl Phthalate co-treated with Diethylhexyl Phthalate co-treated with vinclozolin co-treated with prochloraz co-treated with procymidone co-treated with Linuron co-treated with the compound co-treated with Dichlorodiphenyl Dichloroethylene] affects the expression of SYP mRNA (PMID 25607892)
- [Dibutyl Phthalate co-treated with Diethylhexyl Phthalate co-treated with vinclozolin co-treated with prochloraz co-treated with procymidone co-treated with Linuron co-treated with the compound co-treated with Dichlorodiphenyl Dichloroethylene] results in increased expression of TGFB1 mRNA (PMID 25607892)
- [cyproconazole co-treated with the compound co-treated with prochloraz] results in increased expression of TIMM10B mRNA (PMID 29038839)
- [Dibutyl Phthalate co-treated with Diethylhexyl Phthalate co-treated with vinclozolin co-treated with prochloraz co-treated with procymidone co-treated with Linuron co-treated with the compound co-treated with Dichlorodiphenyl Dichloroethylene] results in increased expression of TSC2 mRNA (PMID 25607892)
- [cyproconazole co-treated with the compound co-treated with prochloraz] results in increased expression of UBQLN2 mRNA (PMID 29038839)
- [cyproconazole co-treated with the compound] results in increased expression of UBQLN2 mRNA (PMID 29038839)
- [cyproconazole co-treated with the compound co-treated with prochloraz] results in increased expression of UGT1A1 mRNA (PMID 29038839)
- [cyproconazole co-treated with the compound] results in increased expression of UGT1A1 mRNA (PMID 29038839)
- [cyproconazole co-treated with the compound] results in increased expression of UGT2B1 mRNA (PMID 29038839)
- [Dibutyl Phthalate co-treated with Diethylhexyl Phthalate co-treated with vinclozolin co-treated with prochloraz co-treated with procymidone co-treated with Linuron co-treated with the compound co-treated with Dichlorodiphenyl Dichloroethylene] results in decreased expression of UNC5B mRNA (PMID 25607892)
- [cyproconazole co-treated with the compound] results in increased expression of XRCC1 mRNA (PMID 29038839)
- [cyproconazole co-treated with the compound co-treated with prochloraz] results in increased expression of XRCC5 mRNA (PMID 29038839)

Effects on cell and tissue processes:
- [cyproconazole co-treated with the compound co-treated with prochloraz] results in increased cholesterol biosynthetic process, in Serum (PMID 28454766)
- [cyproconazole co-treated with the compound] results in increased cholesterol biosynthetic process, in Serum (PMID 28454766)
- the compound results in increased cholesterol biosynthetic process, in Serum (PMID 28454766)
- [cyproconazole co-treated with the compound co-treated with prochloraz] results in increased D-glutamyltransferase activity, in Liver (PMID 29038839)
- [the compound co-treated with cyproconazole] results in increased positive regulation of cell volume, in Hepatocytes (PMID 29038839)
- the compound results in increased positive regulation of cell volume, in Hepatocytes (PMID 29038839)
- [prochloraz co-treated with the compound co-treated with cyproconazole] results in increased positive regulation of cell volume, in Hepatocytes (PMID 29038839)

Compound: epoxiconazole (MeSH C109476)
